klf17 (ZFIN:ZDB-GENE-010129-1)
Organism: Danio rerio
Type: Gene Ontology causal activity model

Annotated activities:
- klf17 has DNA binding [direct assay: PMID 17709232]
- klf17 acts causally upstream of or within positive regulation of DNA-templated transcription [direct assay: PMID 11553329]
- klf17 acts causally upstream of or within myeloid cell differentiation [genetic interaction: PMID 19275935]
- klf17 acts causally upstream of or within hatching [mutant phenotype: PMID 16222715]
- klf17 acts causally upstream of or within hatching gland development [mutant phenotype: PMID 16222715]
- klf17 acts causally upstream of or within erythrocyte differentiation [mutant phenotype: PMID 11553329]
- klf17 acts causally upstream of or within negative regulation of gene expression [genetic interaction: PMID 19275935]
- klf17 acts causally upstream of or within hemopoiesis [mutant phenotype: PMID 17709232]
Other statements:
- klf17 (located in nucleus) [curator inference: PMID 11553329]